MNXR95688: L-alanine/L-glutamine Na-dependent exchange (Ala-L in)

Reaction: L-alanine (MNXM1105732) [side 1] + Na(+) (MNXM27) [side 1] + L-glutamine (MNXM37) [side 2] = L-alanine (MNXM1105732) [side 2] + Na(+) (MNXM27) [side 2] + L-glutamine (MNXM37) [side 1]
Mass and charge balanced. Transport between compartments.
Compounds:
- L-alanine (MNXM1105732; chebi:57972), C3H7NO2, charge 0, SMILES C[C@H]([NH3+])C(=O)[O-]
- Na(+) (MNXM27; chebi:29101), Na, charge 1, SMILES [Na+]
- L-glutamine (MNXM37; chebi:58359), C5H10N2O3, charge 0, SMILES NC(=O)CC[C@H]([NH3+])C(=O)[O-]

The same reaction in each source database:
- BiGG ALAGLNNaEx (L-alanine/L-glutamine Na-dependent exchange (Ala-L in)): L-Alanine [cytosol] + Sodium [cytosol] + L-Glutamine [extracellular] = L-Glutamine [cytosol] + L-Alanine [extracellular] + Sodium [extracellular]
- Rhea 70867: L-glutamine(in) + L-alanine(out) + Na(+)(out) = L-glutamine(out) + L-alanine(in) + Na(+)(in)
- VMH ALAGLNNaEx: Sodium [extracellular] + L-alanine [extracellular] + L-glutamine [cytosol] => Sodium [cytosol] + L-alanine [cytosol] + L-glutamine [extracellular]
